Target: CCS
Organism: Homo sapiens
Identifier: O14618
Protein name: Copper chaperone for superoxide dismutase

Regulation collected from pathway and interaction resources:
1. Binding partners, no direction known: APBA1 [HINT, HPRD, Lit-BM-17; PMID 11115513, 33961781]; CCS [HINT, HPRD; PMID 10677207, 30735496]

Intercellular roles and location: intracellular